RHEA:69024: N-hydroxy-L-aspartate + NADPH + O2 + H(+) = N,N-dihydroxy-L-aspartate + NADP(+) + H2O

Left side:
- N-hydroxy-L-aspartate: CHEBI:180679; formula C4H5NO5, charge -2; SMILES O=C([O-])C[C@H](NO)C(=O)[O-]
- NADPH [NADPH(4−)]: CHEBI:57783; formula C21H26N7O17P3, charge -4; SMILES NC(=O)C1=CN([C@@H]2O[C@H](COP(=O)([O-])OP(=O)([O-])OC[C@H]3O[C@@H](n4cnc5c(N)ncnc54)[C@H](OP(=O)([O-])[O-])[C@@H]3O)[C@@H](O)[C@H]2O)C=CC1
- O2 [dioxygen]: CHEBI:15379; formula O2, charge 0; SMILES O=O
- H(+) [hydron]: CHEBI:15378; formula H, charge 1; SMILES [H+]
Right side:
- N,N-dihydroxy-L-aspartate: CHEBI:180680; formula C4H5NO6, charge -2; SMILES O=C([O-])C[C@@H](C(=O)[O-])N(O)O
- NADP(+) [NADP(3−)]: CHEBI:58349; formula C21H25N7O17P3, charge -3; SMILES NC(=O)c1ccc[n+]([C@@H]2O[C@H](COP(=O)([O-])OP(=O)([O-])OC[C@H]3O[C@@H](n4cnc5c(N)ncnc54)[C@H](OP(=O)([O-])[O-])[C@@H]3O)[C@@H](O)[C@H]2O)c1
- H2O [water]: CHEBI:15377; formula H2O, charge 0; SMILES O
Reaction SMILES (left to right): O=C([O-])C[C@H](NO)C(=O)[O-].NC(=O)C1=CN([C@@H]2O[C@H](COP(=O)([O-])OP(=O)([O-])OC[C@H]3O[C@@H](N4C=NC5=C4N=CN=C5N)[C@H](OP(=O)([O-])[O-])[C@@H]3O)[C@@H](O)[C@H]2O)C=CC1.O=O.[H+]>>O=C([O-])C[C@@H](C(=O)[O-])N(O)O.NC(=O)C1=CC=C[N+]([C@@H]2O[C@H](COP(=O)([O-])OP(=O)([O-])OC[C@H]3O[C@@H](N4C=NC5=C4N=CN=C5N)[C@H](OP(=O)([O-])[O-])[C@@H]3O)[C@@H](O)[C@H]2O)=C1.[H]O[H]
Status: approved, chemically balanced.
Cross-references: MetaCyc RXN-22530; KEGG R12909
Comment: RHEA:69024 part of RHEA:69008

Literature: PMID:26689788, PMID:30120394
